methylglyoxal catabolism

Organism: Saccharomyces cerevisiae S288C
Source: YeastPathways SGD 22.5

Reactions in order:
1. methylglyoxal + glutathione <=> (R)-S-lactoylglutathione (EC 4.4.1.5; GLYOXI-RXN)
   enzyme: glyoxalase I, encoded by GLO1 (YML004C); activated by Zn2+ (allosteric); Km methylglyoxal 530 µM; evidence: experimental, PMID 393249, 11050082
2. (R)-S-lactoylglutathione + H2O => H+ + glutathione + (R)-lactate (EC 3.1.2.6; GLYOXII-RXN)
   enzyme: glyoxylase-II, encoded by GLO4 (YOR040W)
   enzyme: glyoxalase II (cytoplasmic), encoded by GLO2 (YDR272W); activated by Zn2+ (allosteric); Km (R)-S-lactoylglutathione 94 µM; evidence: experimental, PMID 10600466

Genes (3): GLO1, GLO4, GLO2

Identifier: PWY-901
Synonyms: glyoxalase system
Pathway class: Aldehyde Degradation; Methylglyoxal Detoxification
Evidence: experimental
References: PMID 8824231, 9261170

Summary:
Methylglyoxal is toxic compound that is formed as a by-product of glycolysis from triose phosphates through the action of triose-phosphate isomerase. One route by which methylglyoxal can be catabolized is a glyoxalase system in which methylglyoxal is condensed with glutathione to give S-D-lactoylglutathione by the action of glyoxalase I (GLO1) [PMID 8824231], and the glutathione thiolester is then hydrolyzed to lactic acid and glutathione by glyoxalase II (GLO2 and GLO4) [PMID 9261170]. The GLO2 gene is expressed on both glucose and glycerol and the active Glo2p protein is localized in the cytoplasm. The GLO4 gene is only active on glycerol and the active Glo4p is localized in the mitochondrial matrix [PMID 9261170]. Deletion of either GLO1 or GLO2 and GLO4 results in increased sensitivity to exogenous methylglyoxal [PMID 8824231][PMID 9261170].
